Pathway figure: Far synthesis from a metabolic intermediate of ergosterol biosynthesis pathway, farnesyl pyrophosphate (according to References )
Paper: Farnesol and Tyrosol: Secondary Metabolites with a Crucial quorum-sensing Role in Candida Biofilm Development. Célia F. Rodrigues, et al. Genes (Basel). 2020 Apr;11(4):444. PMC7231263, F3

Caption: Far synthesis from a metabolic intermediate of ergosterol biosynthesis pathway, farnesyl pyrophosphate (according to References [,]).
